MNXR144659: mannose-inositol phosphorylceramide synthase (ceramide-2, 24C), yeast-specific

Reaction: 100 GDP (MNXM1103285) + mannose-inositol phosphorylceramide, ceramide-2 (24C), yeast-specific (MNXM8860) = 100 GDP-alpha-D-mannose (MNXM1104188) + Inositol phosphorylceramide, ceramide-2 (24C), yeast-specific (MNXM8738)
Not balanced or not checked.
Compounds:
- GDP (MNXM1103285; chebi:58189), C10H12N5O11P2, charge -3, SMILES NC1=NC2=C(N=CN2[C@@H]2O[C@H](COP(=O)([O-])OP(=O)([O-])[O-])[C@@H](O)[C@H]2O)C(=O)N1
- mannose-inositol phosphorylceramide, ceramide-2 (24C), yeast-specific (MNXM8860; seedM:cpd15261)
- GDP-alpha-D-mannose (MNXM1104188; chebi:57527), C16H23N5O16P2, charge -2, SMILES NC1=NC2=C(N=CN2[C@@H]2O[C@H](COP(=O)([O-])OP(=O)([O-])O[C@H]3O[C@H](CO)[C@@H](O)[C@H](O)[C@@H]3O)[C@@H](O)[C@H]2O)C(=O)N1
- Inositol phosphorylceramide, ceramide-2 (24C), yeast-specific (MNXM8738; seedM:cpd15245)

The same reaction in each source database:
- ModelSEED rxn09585 (mannose-inositol phosphorylceramide synthase (ceramide-2, 24C), yeast-specific; MIPCS224_SC): GDP-mannose + 0.01 Inositol phosphorylceramide, ceramide-2 (24C), yeast-specific = GDP + H+ + 0.01 mannose-inositol phosphorylceramide, ceramide-2 (24C), yeast-specific
